Protection of Cholinergic Neurons against Zinc Toxicity by Glial Cells in Thiamine-Deficient Media
Protection of Cholinergic Neurons against Zinc Toxicity by Glial Cells in Thiamine-Deficient Media. Sylwia Gul-Hinc, et al. Int J Mol Sci. 2021 Dec;22(24):13337. PMC8705960, S1

Pyruvate, the final product of the glycolytic pathway, is the main precursor of acetyl-CoA synthesized by a PDH-catalyzed reaction in mitochondria. Pathologic signals associated with AD and other cholinergic encephalopathies lead to prolonged depolarization of glutamatergic terminals and excessive release of glutamate and Zn. This causes an increased accumulation of zinc ions in postsynaptic neurons yielding direct inhibition of PDH activity. As a result, the synthesis of acetyl-CoA and its utilization in the TCA cycle are reduced. It leads to inhibition of ATP synthesis. In cholinergic neurons, the most significant fraction of the cytoplasmic acetyl-CoA pool is consumed for the synthesis of the acetylcholine. TPP deficits increase the permeability of plasma neuronal membranes for Zn leading to aggravation of its inhibitory effects on PDH and other enzymes of acetyl-CoA metabolism.
